Pathway: tetrahydrofolate interconversion
Organism: Azotobacter vinelandii (strain DJ / ATCC BAA-1303)

Class: One-carbon metabolism

Member: Bifunctional protein FolD, gene folD (Avin_23540), UniProt C1DHE7, EC 1.5.1.5, 3.5.4.9
  (6R)-5,10-methylene-5,6,7,8-tetrahydrofolate + NADP(+) = (6R)-5,10-methenyltetrahydrofolate + NADPH [RHEA:22812]
  (6R)-5,10-methenyltetrahydrofolate + H2O = (6R)-10-formyltetrahydrofolate + H(+) [RHEA:23700]
  Function: Catalyzes the oxidation of 5,10-methylenetetrahydrofolate to 5,10-methenyltetrahydrofolate and then the hydrolysis of 5,10-methenyltetrahydrofolate to 10-formyltetrahydrofolate.
  Evidence for the pathway: by sequence model
Member: Serine hydroxymethyltransferase, gene glyA (Avin_40970), UniProt C1DEQ3, EC 2.1.2.1
  (6R)-5,10-methylene-5,6,7,8-tetrahydrofolate + glycine + H2O = (6S)-5,6,7,8-tetrahydrofolate + L-serine [RHEA:15481]
  Cofactors: pyridoxal 5'-phosphate
  Location: Cytoplasm
  Evidence for the pathway: by sequence model
